A compound

[Properties]
Formula: C17H20N4O6
Exact mass: 376.1383
Mol weight: 376.36

[Reactions]
2 6,7-Dimethyl-8-(D-ribityl)lumazine <=> this compound + 5-Amino-6-(1-D-ribitylamino)uracil (R00066, EC 2.5.1.9)
FMN + H2O <=> this compound + Orthophosphate (R00548, EC 3.1.3.102, 3.1.3.2)
ATP + this compound <=> ADP + FMN (R00549, EC 2.7.1.26)
D-Glucose 1-phosphate + this compound <=> D-Glucose + FMN (R00550, EC 2.7.1.42)
this compound + H2O <=> Ribitol + Lumichrome (R01732, EC 3.5.99.1)
Dimethylbenzimidazole <=> this compound (R01734)
Reduced riboflavin + NADP+ <=> this compound + NADPH + H+ (R05707, EC 1.5.1.30, 1.5.1.41)
CTP + this compound <=> CDP + FMN (R08574, EC 2.7.1.161)
Reduced riboflavin + NAD+ <=> this compound + NADH + H+ (R09750, EC 1.5.1.36, 1.5.1.41)

[Pathways]
Riboflavin metabolism (map00740)
Metabolic pathways (map01100)
Biosynthesis of secondary metabolites (map01110)
Biosynthesis of cofactors (map01240)
ABC transporters (map02010)
Vitamin digestion and absorption (map04977)

[Modules]
Riboflavin biosynthesis, plants and bacteria, GTP => riboflavin/FMN/FAD (M00125)
Riboflavin biosynthesis, fungi, GTP => riboflavin/FMN/FAD (M00911)

[Classification]
Compounds with biological roles > Vitamins and cofactors > Vitamins > Water-soluble vitamins

The compound described above: Riboflavin
KEGG compound C00255
Also called: Lactoflavin; 7,8-Dimethyl-10-ribitylisoalloxazine; Vitamin B2

[Comment]
Same as: D00050

[Cross-references]
CAS: 83-88-5
PubChem: 3554
ChEBI: 17015
KNApSAcK: C00001552
PDB-CCD: RBF[PDBj]
J-GLOBAL: J3.876H
